Pathway figure: Impairment of the nerve growth factor pathway driving amyloid accumulation in cholinergic neurons: the incipit of the Alzheimer's disease story?.
Paper: Impairment of the nerve growth factor pathway driving amyloid accumulation in cholinergic neurons: the incipit of the Alzheimer's disease story?. Viviana Triaca, et al. Neural Regen Res. 2016 Oct;11(10):1553-1556. PMC5116824, Figure 1

Caption: A schematic model illustrating amyloid precursor protein (APP) metabolism control by the nerve growth factor/tyrosine kinaseA NGF/TrkA signaling system in healthy basal forebrain cholinergic neurons (BFCN) (anti-amyloidogenic route, left), and the consequences of its perturbation in Alzheimer's disease (amyloidogenic route, right).Anti-amyloidogenic route. The NGF pathway is shown. Upon binding to its ligand NGF, TrkA trans-phosphorylation takes place, inducing TrkA phosphorylation at the tyrosine 490 (Y490) residue and TrkA docking of the signaling adaptor SH2 containing sequence C (ShcC). Once activated, ShcC inhibits c-Jun N-terminal kinase (JNK), a ser/thr APP kinase thus hindering the phosphorylation of APP at the threonine residue 668 (T668). Since TrkA is able to bind only APP molecules not phosphorylated at T668, the reduction of APPpT668 levels induced by NGF promotes 1) APP-TrkA binding, 2) subsequent TrkA-mediated trafficking of APP to the Golgi compartment and to the plasmamembrane, and 3) preferential cleavage of APP by the neuronal alpha secretases 10–17 (ADAM10–17) through the physiological pathway.Amyloidogenic route. Reduced availability of mature NGF, and/or expression levels of TrkA affect APP metabolism in BFCN. In fact, disturbances in the anti-amyloidogenic NGF/TrkA-ShcC signaling pathway grant the activation of JNK by pro-apoptotic signals, resulting in augmented APPpT668 levels and disruption of APP interaction with TrkA in favor of beta secretase 1 (BACE1) binding and cleavage of APP along the amyloidogenic pathway. This is a schematic model of results reported in Triaca et al., 2016.
